TPT1: pathway-derived functional interactions
Reactome functional interaction network. Organism: Homo sapiens.

TPT1 is acted on by [activation] PLK1.
TPT1 is acted on by [expression control] EGR1.